Mag: innate immunity interactions
Curated in InnateDB. Organism: Mus musculus.

- Lgals3 interacts with Mag (physical association). solid phase assay, PMID 7539053
- MUC1 interacts with Mag (physical association). anti tag coimmunoprecipitation, epithelial cell, pancreatic cancer cell line, PMID 17974963
- Mag interacts with Tnr (physical association). solid phase assay, brain, PMID 10220110
- Rtn4r interacts with Mag (physical association). pull down, PMID 12089450; solid phase assay, PMID 12089450; affinity technology, PMID 12089450
- Tnc interacts with Mag (physical association). solid phase assay, brain, PMID 10220110